Caption: Synthetic Pathway to Phosphocoumarins 7–10 and Phosphoquinolinone 13
Paper: Discovery of a
Mixed and Prodrug-Like Inhibition Mechanism
for Phosphocoumarins and Phosphoquinolinones against Human Carbonic
Anhydrases. Alessio Nocentini, et al. J Med Chem. 2026 Apr 29;69(9). PMC13181790, F1
Pathway figure: Synthetic Pathway to Phosphocoumarins 7–10 and Phosphoquinolinone 13
